Type: protein
Organism: Homo sapiens

Targets:
- [this protein] up-regulates the activity of GNAI1 by binding. PMID 33886554, PMID 31160049
- [this protein] up-regulates the activity of GNAI3 by binding. PMID 31160049
- [this protein] up-regulates the activity of GNAO1 by binding. PMID 31160049

Regulator: GPR34
Identifier: Q9UPC5
Protein name: Probable G protein-coupled receptor 34